# (4-{4-[2-(gamma-L-glutamylamino)ethyl]phenoxymethyl}furan-2-yl)methanamine synthase (gene MFNF, UniProt Q50834, HMDBP14021); also called 4-[[4-(2-aminoethyl)phenoxy]-methyl]-2-furanmethanamine-glutamate synthase, APMF-Glu synthase

Organism: Methanococcus vannielii
EC: 2.5.1.131
Specific function: Catalyzes the condensation between 5-(aminomethyl)-3-furanmethanol diphosphate (F1-PP) and gamma-glutamyltyramine to produce APMF-Glu.
Domains: Hydantoinase_A (PF01968)

## Pathways
methanofuran biosynthesis

## Associated metabolites
Phenoxymethyl

## Gene Ontology
Molecular function: transferase activity; hydrolase activity

## References
PMID 3133361